Organism: Homo sapiens
Source: DisGeNet, disease

Members (17):
ABCB1, CSF2, CSF3, DPYD, ELANE, FCGR2B, HOXD13, IFNA2, IL1B, JAGN1, MTHFR, NUP98, RPS14, SMARCD2, TNFRSF10A, TPMT, UGT1A1

Category: Neutropenia